An enzyme class
Reactions measured:
- n(n) (2,1-beta-D-Fructosyl)n + n(m) (2,1-beta-D-Fructosyl)n <-> n(n+1) (2,1-beta-D-Fructosyl)n + n(m-1) (2,1-beta-D-Fructosyl)n

EC 2.4.1.100, 2,1-fructan:2,1-fructan 1-fructosyltransferase (SABIO-RK enzyme)
Other names: (2->1)-beta-D-fructan:(2->1)-beta-D-fructan 1-beta-D-fructosyltransferase; 1,2-beta-D-fructan 1F-fructosyltransferase; fructan:fructan fructosyl transferase; FFT; 1,2-beta-fructan 1F-fructosyltransferase; 1,2-beta-D-fructan:1,2-beta-D-fructan 1F-beta-D-fructosyltransferase; fructan:fructan 1-fructosyl transferase; 2,1-beta-D-fructan:2,1-beta-D-fructan 1-beta-D-fructosyltransferase
Class: Transferases > Glycosyltransferases > Hexosyltransferases